MNXR174596: Mg2+-ATPase

Reaction: H(+) [side 1] + ADP [side 1] + 1-hexadecanoyl-2-(9Z-octadecenoyl)-sn-glycero-3-phospho-L-serine [side 2] + phosphate [side 1] = ATP [side 1] + 1-hexadecanoyl-2-(9Z-octadecenoyl)-sn-glycero-3-phospho-L-serine [side 1] + H2O [side 1]
Mass and charge balanced. Transport between compartments.
EC numbers: 3.6.3.1 (Transferred entry: 7.6.2.1)

The same reaction in each source database:
- ModelSEED rxn18269 (Mg2+-ATPase; 3.6.3.1-RXN.ce.metaexp.CPD-8332_CPD-8332; ATP phosphohydrolase (phospholipid-flipping); aminophospholipid-transporting ATPase; flippase; phospholipid-translocating ATPase): H2O [inside] + ATP [inside] + 1-Hexadecanoyl-2-(9Z-octadecenoyl)-sn-glycero-3-phosphoserine [inside] = ADP [inside] + Phosphate [inside] + H+ [inside] + 1-Hexadecanoyl-2-(9Z-octadecenoyl)-sn-glycero-3-phosphoserine [outside]
